EC 2.7.1.138: ceramide kinase (BRENDA) (part 3 of 4)
Reaction: ATP + ceramide = ADP + ceramide 1-phosphate

Function (continued):
- physiological function (ceramide kinase/ceramide 1-phosphate axis acts as molecular effector of the anti-proliferative action of 1alpha,25-dihydroxyvitamin D3 and its analogues. The inhibition of ceramide kinase by specific gene silencing or pharmacological inhibition, drastically reduces cell proliferation. 1alpha,25-Dihydroxyvitamin D3 and structural analogue ZK191784 treatment induce a significant decrease in ceramide kinase expression and ceramide 1-phosphate content, and an increase of ceramide. The treatment of SH-SY5Y cells with ZK159222, antagonist of 1alpha,25-dihydroxyvitamin D3 receptor, trichostatin A, inhibitor of histone deacetylases, and COUP-TFI-siRNA prevents the decrease of ceramide kinase expression elicited by 1alpha,25-dihydroxyvitamin D3 supporting the involvement of VDR/COUP-TFI/histone deacetylase complex in ceramide kinase regulation); Homo sapiens [Bini 2012]
- physiological function (dopamine transporter trafficking is regulated by neutral sphingomyelinase 2/ceramide kinase (nSMase/CERK). The dopamine transporter (DAT) has an important role in the regulation of Dopamine (DA) reuptake. DAT recycling is regulated by ceramide kinase via the sphingomyelin pathway. Dopamine stimulates the formation of ceramide and increases nSMase activity in PC-12 cells, while treatment with a cell-permeable ceramide 1-phosphate (C1P) increases DA uptake. Endocytic recycling of DAT requires CERK); Mus musculus [Won 2018]
- physiological function (endogenous bone marrow-derived mesenchymal stem cells (BM-MSCs) are mobilized into peripheral blood and injured tissues by various growth factors and cytokines that are expressed in the injured tissues, such as substance P (SP), stromal cell derived factor-1 (SDF-1), and transforming growth factor beta (TGF-beta). Extracellular bioactive lipid metabolites such as ceramide 1-phosphate and sphingosine 1-phosphate also modulate BM-MSC migration as SP, SDF-1, and TGF-beta. Ceramide kinase mediates the chemotactic migration of BM-MSCs in response to SP, SDF-1, or TGF-beta. Ceramide kinase regulates the migration of bone marrow-derived mesenchymal stem cells. The extracellular ceramide 1-phosphate regulates the migration of bone marrowderived multipotent mesenchymal stem cells (BM-MSCs) as well as macrophages, lung cancer cells, prostate cancer cells, and endothelial cells. Ceramide 1-phosphate generated by ceramide kinase is released extracellularly in order to induce cellular migration. Ceramide 1-phosphate also remains inside of cells in order to recruit cytosolic proteins and transduce signals. Ceramide kinase also regulates the expression of N-cadherin that is required for BM-MSCs migration induced by TGF-beta); Mus musculus [Yu 2019]
- physiological function (enzyme plays an important role in cellular events such as cell growth and inflammation); Homo sapiens [Murakami 2010]
- physiological function (myostatin (Mstn) levels increase in aging mouse muscle and upregulate miR-34a, which inhibits CERK resulting in increased ceramide levels. This ceramide accumulation activates PP2A and pJNK causing hypophosphorylation of AKT and hyperphosphorylation of IRS1 (Ser307), respectively, impairing insulin signaling pathway and eventually inhibiting the sarcolemma localization of GLUT4. These changes can result in reduced glucose uptake and insulin resistance. CERK inhibition affects insulin signaling pathway in C2C12 myoblasts via ceramide accumulation. CERK inhibition with NVP231 results in hypophosphorylation of insulin signaling molecules (PI3K, AKT, AS160, and GSK3b) and hyperphosphorylation of IRS1 (Ser307) when compared with dimethyl sulfoxide treated control C2C12 myoblasts); Mus musculus [Kukreti 2020]
- physiological function (phosphorylated sphingolipids ceramide-1-phosphate and sphingosine-1-phosphate are key regulators of cell growth, survival, migration, and inflammation. Ceramide 1-phosphate produced by ceramide kinase is an activator of group IVA cytosolic phospholipase A2alpha (cPLA2alpha), the rate-limiting releaser of arachidonic acid used for pro-inflammatory eicosanoid production, which contributes to disease pathogenesis in asthma/airway hyper-responsiveness, cancer, atherosclerosis, and thrombosis. To modulate eicosanoid action and avoid the damaging effects of chronic inflammation, cells require efficient targeting, trafficking, and presentation of ceramide 1-phosphate to specific cellular sites. Nonvesicular trafficking by a ceramide-1-phosphate transfer protein, CPTP, regulates eicosanoids, mechanism, overview. CPTP prevents excess ceramide-1-phosphate accumulation after production by CERK, thereby regulating cPLA2alpha action, diminishing arachidonic acid release and downstream generation of pro-inflammatory eicosanoids); Homo sapiens [Simanshu 2013]

Expression:
- DCERK protein is expressed during all developmental stages; Drosophila melanogaster [Dasgupta 2009]
- ceramide kinase expression shows no association with age, lymph node status and tumor size; Homo sapiens [Ruckhaeberle 2009]
- down-regulated (Cerk is rapidly upregulated in tumor cells following HER2/neu downregulation or treatment with adriamycin); Homo sapiens [Payne 2014]
- down-regulated (all-trans retinoic acid inhibits ceramide kinase transkription during neuronal differentiation of a human neuroblastoma cell line SH-SY5Y, inhibition of the transcriptional activity of the 5'-promoter of ceramide kinase. Retinol does not reduce CERK protein and mRNA level); Homo sapiens [Murakami 2010]
- down-regulated (expression of the enzyme, after 24 h of treatment with 1alpha,25-dihydroxyvitamin D3 or its analogue ZK191784, is reduced by approximately 40 and 60%, respectively); Homo sapiens [Bini 2012]
- up-regulated (higher expression in estrogen receptor negative breast tumors, gene expression of ceramide kinase is associated with prognosis in breast cancer, high ceramide kinase expression is correlated with ErbB2 status); Homo sapiens [Ruckhaeberle 2009]

Localisation:
- CERK can respond to stimuli by changing its localization, e.g. from Golgi to plasma membrane upon osmotic swelling, explaining perhaps the conflicting subcellular findings; Cricetulus griseus [Van Overloop 2007b]
- subcellular localization may be dependent on the cell type; Homo sapiens [Baumruker 2005]
- the enzyme is involved in vesicular trafficking and subcellular translocation involving its pleckstrin homology domain, the enzyme co-localizes with its substrate, overview; Homo sapiens [Carre 2004]
- truncation of the PH domain either from the N-terminus or C-terminus results in disruption of the PH domain fold and loss of wild type ceramide kinase localization; Homo sapiens [Rovina 2009]
- caveola (CERK and localizes to the caveolar microdomains during phagocytosis); Homo sapiens [Hinkovska-Galcheva 2008]
- cell membrane; Homo sapiens [Graf 2007]
- cytoplasm; Homo sapiens [Rovina 2006]
- cytoplasmic vesicle; Homo sapiens [Carre 2004]
- cytosol; Homo sapiens, Mus musculus [Baumruker 2005, Mitsutake 2004, Rovina 2009]
- endosome membrane; Homo sapiens [Lamour 2007]
- Golgi apparatus; Homo sapiens, Mus musculus [Baumruker 2005, Graf 2007, Rovina 2006, Lamour 2007, Graf 2008b]
- Golgi apparatus (ceramide is transported to the Golgi complex for phosphorylation by ceramide kinase); Mus musculus [Boath 2008]
- Golgi complex; Homo sapiens [Rovina 2009]
- membrane; Mus musculus, Homo sapiens [Kim 2005, Van Overloop 2006, Rovina 2006, Lamour 2007, Lamour 2008]
- membrane (bound); Homo sapiens, Mus musculus [Baumruker 2005, Van Overloop 2006]
- membrane (bound to, probably via the pleckstrin homology domain of the enzyme); Homo sapiens [Carre 2004]
- microsome; Mus musculus [Van Overloop 2006]
- microsome (in brain and testis); Rattus norvegicus [Van Overloop 2006]
- microsome (membrane); Homo sapiens [Kolesnick 1990]
- mitochondrial outer membrane; Homo sapiens [Lamour 2007]
- mitochondrion; Homo sapiens [Van Overloop 2006, Lamour 2007, Lamour 2008]
- mitochondrion (in testis); Rattus norvegicus [Van Overloop 2006]
- neurite; Homo sapiens [Hori 2020]
- nucleus; Homo sapiens [Rovina 2006, Rovina 2009]
- perinuclear space; Homo sapiens [Carre 2004]
- plasma membrane; Homo sapiens, Mus musculus, Drosophila melanogaster [Carre 2004, Mitsutake 2004, Kim 2006, Inagaki 2006, Graf 2007, Rovina 2009, Shimizu 2009, Dasgupta 2009]
- plasma membrane (CERK also contains nuclear localization/export signals and traffics to the plasma membrane via microtubule-driven vesicles in response to hyperosmotic shock); Homo sapiens [Simanshu 2013]
- plasma membrane (CHO cell); Cricetulus griseus [Van Overloop 2007b]
- plasma membrane (localization via the pleckstrin homology domain at the N-terminus); Mus musculus [Van Overloop 2006]
- synaptic vesicle; Homo sapiens [Baumruker 2005, Hori 2020]
- synaptic vesicle (brain); Homo sapiens [Lamour 2008]
- synaptic vesicle membrane; Rattus norvegicus [Bajjalieh 1989]
- trans-Golgi network; Homo sapiens [Lamour 2007]
- trans-Golgi network (phosphorylation of ceramide by CERK at the cytoplasmic surface of the trans-Golgi network); Homo sapiens [Simanshu 2013]
- vesicle; Homo sapiens [Rovina 2006]
- vesicle (microtubule-driven vesicles that traffic between the Golgi complex and the plasma membrane); Homo sapiens [Rovina 2009]

Source tissue:
- expression profile of the enzyme in human tissues; Homo sapiens [Yokota 2004]
- in nerve growth factor (NGF)-treated cells, HA-tagged CerK is mainly localized in punctuate structures, possibly endosomes and/or vesicles, in the cytoplasm in both the bottom and nucleus phases, and HA-tagged CerK exists in the extended neurites observed in the bottom phase; Homo sapiens [Hori 2020]
- the enzyme is expressed in all or nearly all tissues and cell types; Homo sapiens [Baumruker 2005]
- A-549 cell; Homo sapiens [Mitra 2007, Lamour 2007, Lamour 2008]
- A-549 cell (ceramide kinase amplified from an A549 cDNA library); Homo sapiens [Wijesinghe 2007]
- A-549 cell (human lung adenocarcinoma cell); Homo sapiens [Mitra 2007]
- B-lymphoblast; Homo sapiens [Saxena 2008]
- basophil; Homo sapiens [Graf 2007]
- bone marrow; Mus musculus [Graf 2008b]
- bone marrow (low expression level); Homo sapiens [Yokota 2004]
- brain; Rattus norvegicus, Homo sapiens, Mus musculus [Bajjalieh 1989, Baumruker 2005, Van Overloop 2006, Rovina 2006, Saxena 2008, Murakami 2010, Hori 2020, Won 2018]
- brain (almost all regions of mouse brain possess CerK activity, with activity especially concentrated in the cerebellum); Mus musculus [Mitsutake 2007]
- brain (mRNA level); Homo sapiens [Sugiura 2002]
- brain (synaptic vesicle); Homo sapiens [Lamour 2008]
- breast cancer cell; Homo sapiens [Newcomb 2018]
- breast cancer cell (CERK expression is associated with an increased risk of recurrence in women with breast cancer); Homo sapiens [Payne 2014]
- breast cancer cell (tissue samples of primary invasive breast cancer cases); Homo sapiens [Ruckhaeberle 2009]
- BT-20 cell; Homo sapiens [Payne 2014]
- BT-474 cell; Homo sapiens [Payne 2014]
- C2C12 cell; Mus musculus [Kukreti 2020]
- cerebellar Purkinje cell; Mus musculus [Mitsutake 2007]
- cerebellum; Mus musculus [Van Overloop 2006]
- cerebellum (high activity); Homo sapiens [Van Overloop 2006]
- cerebrum; Mus musculus, Homo sapiens [Van Overloop 2006]
- CHO cell; Cricetulus griseus [Van Overloop 2007b]
- corpus striatum; Mus musculus [Won 2018]
- dendritic cell; Homo sapiens [Saxena 2008]
- dermal microvascular endothelial cell; Mus musculus [Niwa 2009]
- femur (extraction of bone marrow and preparation of macrophages); Mus musculus [Boath 2008]
- fibroblast; Homo sapiens, Mus musculus [Graf 2007, Mitra 2007, Wijesinghe 2014]
- fibroblast (renal); Mus musculus [Pastukhov 2014]
- heart (high activity); Mus musculus [Van Overloop 2006]
- heart (highest mRNA expression level); Homo sapiens [Sugiura 2002]
- HEK-293 cell; Homo sapiens [Kim 2006, Inagaki 2006, Don 2008]
- HeLa cell; Homo sapiens [Inagaki 2006, Lamour 2007, Lamour 2008]
- HL-60 cell; Homo sapiens [Lamour 2008]
- HL-60 cell (CerK mRNA expression and activity decreased during macrophagelike cell differentiation of HL-60 cells); Homo sapiens [Date 2007]
- JURKAT cell; Homo sapiens [Lamour 2008]
- keratinocyte (mouse keratinocyte cell line SP1); Mus musculus [Tsuji 2008]
- kidney; Mus musculus, Rattus norvegicus [Pastukhov 2014]
- kidney (mRNA level); Homo sapiens [Sugiura 2002]
- leukemia cell line (cell line HL-60); Homo sapiens [Kolesnick 1990]
- leukocyte; Mus musculus [Graf 2008b]
- leukocyte (from peripheral blood); Homo sapiens [Yokota 2004]
- leukocyte (peripheral blood); Homo sapiens [Saxena 2008]
- liver; Rattus norvegicus, Homo sapiens [Van Overloop 2006, Saxena 2008]
- liver (fetal, low expression level); Homo sapiens [Yokota 2004]
- liver (mRNA level); Homo sapiens [Sugiura 2002]
- lung; Mus musculus [Van Overloop 2006]
- lung adenocarcinoma cell; Homo sapiens [Mitra 2007, Lamour 2007]
- lymph node; Homo sapiens [Yokota 2004, Saxena 2008]
- macrophage; Mus musculus [Mietla 2013]
- macrophage (bone marrow-derived macrophage, BMDM); Mus musculus [Boath 2008, Graf 2008b]
- mast cell; Rattus norvegicus [Kumada 2007]
- mast cell (bone marrow-derived mast cell); Mus musculus [Graf 2008b]
- MCF-7 cell; Homo sapiens [Newcomb 2018]
- MEF cell (primary mouse embryonic fibroblasts); Mus musculus [Mietla 2013, Wijesinghe 2014]
- mesangial cell (glomerular); Rattus norvegicus [Pastukhov 2014]
- mesenchymal stem cell (bone marrow-derived mesenchymal stem cells, BM-MSCs); Mus musculus [Yu 2019]
- myoblast; Mus musculus [Kukreti 2020]
- natural killer cell; Homo sapiens [Saxena 2008]
- neuron; Homo sapiens [Hori 2020]
- neutrophil; Mus musculus, Homo sapiens [Graf 2008b, Graf 2008c]
- NIH-3T3 cell; Mus musculus [Mitra 2007]
- pancreas; Mus musculus, Homo sapiens [Van Overloop 2006]
- PC-12 cell; Mus musculus [Won 2018]
- peripheral blood (leukocyte); Homo sapiens [Saxena 2008]
- peripheral blood mononuclear cell (very high expression level in resting and low expression level in activated CD4+ cell, resting CD8+ cells, resting, CD14+ cells, higher expression level in resting and low expression level in activated CD19+ cells); Homo sapiens [Yokota 2004]
- peritoneal macrophage; Mus musculus [Graf 2008b]
- placenta; Homo sapiens [Saxena 2008]
- placenta (low expression level); Homo sapiens [Yokota 2004]
- primary cell (bone marrow-derived macrophage, BMDM); Mus musculus [Boath 2008]
- RBL-2H3 cell; Rattus norvegicus [Kumada 2007]
- SH-SY5Y cell; Homo sapiens [Murakami 2010, Bini 2012]
- SKBR-3 cell; Homo sapiens [Payne 2014]
- skeletal muscle (analysis of levels of miR-34a, ceramide kinase (CERK) and other insulin signaling molecules in skeletal muscle from old mice. miR-34a is elevated in the muscles of 2-year-old mice); Mus musculus [Kukreti 2020]
- skeletal muscle (low activity); Homo sapiens [Van Overloop 2006]
- skeletal muscle (mRNA level); Homo sapiens [Sugiura 2002]
- spleen; Homo sapiens, Mus musculus [Yokota 2004, Saxena 2008, Graf 2008b]
- spleen (high activity); Mus musculus [Van Overloop 2006]
- ST-2 cell; Mus musculus [Yu 2019]
- T-cell (CD4+ and CD8+); Homo sapiens [Saxena 2008]
- testis; Mus musculus, Rattus norvegicus [Van Overloop 2006]
- testis (high activity); Mus musculus, Homo sapiens [Van Overloop 2006]
- thymus; Homo sapiens [Yokota 2004, Saxena 2008]
- tonsil (low expression level); Homo sapiens [Yokota 2004]
- umbilical vein endothelial cell; Homo sapiens [Don 2008]

Post-translational modification:
- lipoprotein (the enzyme is myristoylated at the N-terminus within the pleckstrin homology PH domain, required for activity); Homo sapiens [Baumruker 2005]
- phosphoprotein (activity of CerK is regulated by post-translational modifications including phosphorylation); Homo sapiens [Hori 2020]
- phosphoprotein (phosphorylation of serine residues at positions 340 and 408, putative additional phosphorylation site at serine 427 lying in the calcium/calmodulin domain, preventing phosphorylation at S340 results in CERK instability); Homo sapiens [Chen 2010]
- ubiquitination (levels of CerK are downregulated by the ubiquitin/proteasome and lysosome pathways and the former pathway-sensitive pool of CerK is suggested to be linked with exocytosis in PC12 cells); Homo sapiens [Hori 2020]

Variants:
- a truncated mutant enzyme, lacking the first 115 amno acids, is not active and fails to be located in the plasma membrane; Homo sapiens [Van Overloop 2006]
- construction of CerK knockout cells; Mus musculus, Rattus norvegicus [Pastukhov 2014]
- construction of N-terminally truncated mutants lacking the first 7, 12, or 76 amino acid residues, respectively, mutant DELTAN7 is still active while mutants DELTAN12 and DELTAN76 are catalytically inactive; Mus musculus [Kim 2005]
- construction of an enzyme mutant which shows loss of activity but contains the calmodulin binding motif, expression of the mutant inhibits Ca2+-dependent ceramide 1-phosphate formation; Mus musculus [Mitsutake 2005]
- generation of CERK-/- knockout mice; Mus musculus [Wijesinghe 2014]
- generation of CERK-/- knockout mice and enzyme silencing by siRNA; Mus musculus [Mietla 2013]
- generation of an Arabidopsis thaliana cell-death mutant, accelerated cell death5 (acd5), which accumulates ceramides and exhibits spontaneous cell death late in development. NaCl enhances disease resistance and suppresses cell death in ceramide kinase mutants. The effect of NaCl is partly dependent on the antagonistic interaction between endogenous abscisic acid (ABA) and salicylic acid (SA). The intact ABA pathway may not be required for this effect. The response of the acd5 mutant to abiotic stress shows that the mutants do not have the cell-death phenotype. 300 mM NaCl suppresses the cell-death phenotype of the acd5 mutant without inhibiting plant growth. NaCl treatment inhibits sphingolipid accumulation in the acd5 mutant and alters the endogenous levels of SA and ABA; Arabidopsis thaliana [Yang 2019]
- knockdown of CERK in MCF-7 cells by specific siRNA; Homo sapiens [Newcomb 2018]
- knockdown of CerK is performed with shRNA to silence CerK (shCerK, target sequence GTT (TATCGAGTCAAGAAAT)). Establishment of a stable CerK-knockdown cell line (shCerK) and a HA-tagged CerK expressing cell line using a retroviral vector. Serum withdrawal causes ubiquitination of HA-tagged CerK protein and downregulates both HA-tagged CerK protein and ceramide 1-phosphate formation within 6 h, and these downregulations are abolished by co-treatments with NGF or proteasome inhibitors such as MG132 and clasto-lactacystin. Treatment with the proteasome inhibitors increases HA-tagged CerK in puncture structures, possibly endosomes and/or vesicles, in cells. Treatment with the lysosome inhibitors reduces serum withdrawal-induced downregulation of HA-tagged CerK protein but not ceramide 1-phosphate formation. When knockdown or overexpression of CerK is performed, Ca2+-induced release of [3H] noradrenaline is reduced or enhanced, respectively, but neurite extension is not modified. There is a positive correlation between noradrenaline release and formation of ceramide 1-phosphate and/or HA-tagged CerK levels in NGF- and clasto-lactacystin-treated cells; Homo sapiens [Hori 2020]
- siRNA to the gene encoding the enzyme for downregulation blocks arachidonic acid release and subsequent prostaglandin E2 production after stimulation; Homo sapiens [Baumruker 2005]
- C324A (same specific acitity as wild-type CerK); Homo sapiens [Lidome 2008]
- C347A (by site-directed mutagenesis, mutation severely impairs localization at the Golgi complex resulting in cytosolic accumulation instead); Homo sapiens [Rovina 2009]
- C347A (lower specific acitity than wild-type CerK); Homo sapiens [Lidome 2008]
- C351A (by site-directed mutagenesis, mutation severely impairs localization at the Golgi complex resulting in cytosolic accumulation instead); Homo sapiens [Rovina 2009]
- C351A (lower specific acitity than wild-type CerK); Homo sapiens [Lidome 2008]
- C354A (by site-directed mutagenesis); Homo sapiens [Rovina 2009]
- C354A (lower specific acitity than wild-type CerK); Homo sapiens [Lidome 2008]
- C398A (same specific acitity as wild-type CerK); Homo sapiens [Lidome 2008]
- CERKL (the point mutant enzyme CERKL does not phosphorylate ceramide or diacylglycerol and is localized in the nucleus); Homo sapiens [Inagaki 2006]
- DELTA1-123 (production by site-directed mutagenesis, localization in cytosol); Homo sapiens [Rovina 2009]
- DELTA124-537 (production by site-directed mutagenesis, resulted in almost complete accumulation in the nucleus); Homo sapiens [Rovina 2009]
- DELTA219-496 (production by site-directed mutagenesis, localization in cytosol and nucleus); Homo sapiens [Rovina 2009]
- DELTA340-537 (production by site-directed mutagenesis, significant accumulation into the nucleus, existence of nuclear export signals in the C-terminal part of enzyme, traditional nuclear export signals 511-IEVRVHCQLVRL-522 in the CC3 domain and a class 2 nuclear export signals 347-CRAGCFVC-354 between the CC1 and the CC2 domains); Homo sapiens [Rovina 2009]
- DELTA454-537 (production by site-directed mutagenesis, localization in cytosol and nucleus); Homo sapiens [Rovina 2009]
- DELTA514-537 (production by site-directed mutagenesis, nuclear localization of ceramide kinase); Homo sapiens [Rovina 2009]
- DELTA520-537 (production by site-directed mutagenesis, localization is mostly cytosolic but is also detected in the nucleus); Homo sapiens [Rovina 2009]
- DELTA525-537 (production by site-directed mutagenesis, both localization and cellular activity are lost); Homo sapiens [Rovina 2009]
- DELTA528-537 (production by site-directed mutagenesis, no effect of localization and activity when assaying at the cellular level with exogenously added substrate, activity is lost after cell lysis in vitro); Homo sapiens [Rovina 2009]
- DELTA533-537 (production by site-directed mutagenesis, no effect of localization and activity); Homo sapiens [Rovina 2009]
- E8A (site-directed mutagenesis, the mutant shows unaltered activity compared to the wild-type enzyme); Mus musculus [Kim 2005]
- F429R (site-directed mutagenesis, weak binding of calmodulin compared to the wild-type enzyme); Mus musculus [Mitsutake 2005]
- F431R (site-directed mutagenesis, no binding of calmodulin in contrary to the wild-type enzyme); Mus musculus [Mitsutake 2005]
- G2A (site-directed mutagenesis, reduced activity compared to the wild-type enzyme); Homo sapiens [Carre 2004]
- G2A (site-directed mutagenesis, the mutant shows unaltered activity compared to the wild-type enzyme); Mus musculus [Kim 2005]
- K68A/K74A/K80A (shows wild type activity); Homo sapiens [Rovina 2006]
- K90V/K98V (shows partial activity); Homo sapiens [Rovina 2006]
- K90V/R91A (shows partial activity); Homo sapiens [Rovina 2006]
- K90V/R91A/R96A/K98V (totally devoid of activity); Homo sapiens [Rovina 2006]
- L10A (site-directed mutagenesis, 99% reduced activity compared to the wild-type enzyme, substrate affinity and activation by Ca2+ are unaffected, mutation within the pleckstrin homology domain); Mus musculus [Kim 2005]
- L10I (site-directed mutagenesis, 71% reduced activity compared to the wild-type enzyme, substrate affinity and activation by Ca2+ are unaffected, mutation within the pleckstrin homology domain); Mus musculus [Kim 2005]
- L422R (site-directed mutagenesis, similar binding of calmodulin compared to the wild-type enzyme); Mus musculus [Mitsutake 2005]
- L422R/F429R (site-directed mutagenesis); Mus musculus [Mitsutake 2005]
- L435R (site-directed mutagenesis, no binding of calmodulin in contrary to the wild-type enzyme); Mus musculus [Mitsutake 2005]
- P9A (site-directed mutagenesis, the mutant shows unaltered activity compared to the wild-type enzyme); Mus musculus [Kim 2005]
- R29A/R33A/R36A (shows wild type activity); Homo sapiens [Rovina 2006]
- S12A (site-directed mutagenesis, the mutant shows unaltered activity compared to the wild-type enzyme); Mus musculus [Kim 2005]
- S340A (by site directed mutagenesis, using of Triton X-100 as lysis buffer results in 15% activity decrease in the mutant protein compared with the wild type enzyme, when octylglucoside is used instead of Triton X-100 for cell lysis, activity is reduced in the S340A mutant protein which reaches only 15% of wild type activity); Homo sapiens [Chen 2010]
- S340D (by site directed mutagenesis, intermediate recovery of 16% is observed for the mutant protein); Homo sapiens [Chen 2010]
- S427A (by site directed mutagenesis, activity in the S427A mutant protein amounts to only 30% of that of wild type enzyme); Homo sapiens [Chen 2010]
- S427D (by site directed mutagenesis, mutant protein displays 50% of wild type activity); Homo sapiens [Chen 2010]

References:
[Bajjalieh 1989] Bajjalieh, S.M.; Martin, T.F.J.; Floor, E. Synaptic vesicle ceramide kinase. A calcium-stimulated lipid kinase that co-purifies with brain synaptic vesicles (1989), J. Biol. Chem., 264, 14354-14360.
[Kolesnick 1990] Kolesnick, R.N.; Hemer, M.R. Characterization of a ceramide kinase activity from human leukemia (HL-60) cells. Separation from diacylglycerol kinase activity (1990), J. Biol. Chem., 265, 18803-18808.
[Sugiura 2002] Sugiura, M.; Kono, K.; Liu, H.; Shimizugawa, T.; Minekura, H.; Spiegel, S.; Kohama, T. Ceramide kinase, a novel lipid kinase. Molecular cloning and functional characterization (2002), J. Biol. Chem., 277, 23294-23300.
[Carre 2004] Carre, A.; Graf, C.; Stora, S.; Mechtcheriakova, D.; Csonga, R.; Urtz, N.; Billich, A.; Baumruker, T.; Bornancin, F. Ceramide kinase targeting and activity determined by its N-terminal pleckstrin homology domain (2004), Biochem. Biophys. Res. Commun., 324, 1215-1219.
[Yokota 2004] Yokota, H.; Yatomi, Y.; Mashige, F.; Nakahara, K. Expression of ceramide kinase in hematopoietic cells (2004), Eur. J. Haematol., 73, 307-308.
[Kim 2005] Kim, T.J.; Mitsutake, S.; Kato, M.; Igarashi, Y. The leucine 10 residue in the pleckstrin homology domain of ceramide kinase is crucial for its catalytic activity (2005), FEBS Lett., 579, 4383-4388.
[Baumruker 2005] Baumruker, T.; Bornancin, F.; Billich, A. The role of sphingosine and ceramide kinases in inflammatory responses (2005), Immunol. Lett., 96, 175-185.
[Mitsutake 2004] Mitsutake, S.; Kim, T.J.; Inagaki, Y.; Kato, M.; Yamashita, T.; Igarashi, Y. Ceramide kinase is a mediator of calcium-dependent degranulation in mast cells (2004), J. Biol. Chem., 279, 17570-17577.
[Mitsutake 2005] Mitsutake, S.; Igarashi, Y. Calmodulin is involved in the Ca2+-dependent activation of ceramide kinase as a calcium-sensor (2005), J. Biol. Chem., 280, 40436-40441.
[Van Overloop 2006] Van Overloop, H.; Gijsbers, S.; Van Veldhoven, P.P. Further characterization of mammalian ceramide kinase. Substrate delivery and (stereo)specificity, tissue distribution and subcellular localization studies (2006), J. Lipid Res., 47, 268-283.
[Kim 2006] Kim, T.J.; Mitsutake, S.; Igarashi, Y. The interaction between the pleckstrin homology domain of ceramide kinase and phosphatidylinositol 4,5-bisphosphate regulates the plasma membrane targeting and ceramide 1-phosphate levels (2006), Biochem. Biophys. Res. Commun., 342, 611-617.
[Inagaki 2006] Inagaki, Y.; Mitsutake, S.; Igarashi, Y. Identification of a nuclear localization signal in the retinitis pigmentosa-mutated RP26 protein, ceramide kinase-like protein (2006), Biochem. Biophys. Res. Commun., 343, 982-987.
[Graf 2007] Graf, C.; Rovina, P.; Tauzin, L.; Schanzer, A.; Bornancin, F. Enhanced ceramide-induced apoptosis in ceramide kinase overexpressing cells (2007), Biochem. Biophys. Res. Commun., 354, 309-314.
[Rovina 2006] Rovina, P.; Jaritz, M.; Hoefinger, S.; Graf, C.; Devay, P.; Billich, A.; Baumruker, T.; Bornancin, F. A critical beta6-beta7 loop in the pleckstrin homology domain of ceramide kinase (2006), Biochem. J., 400, 255-265.
[Mitra 2007] Mitra, P.; Maceyka, M.; Payne, S.G.; Lamour, N.; Milstien, S.; Chalfant, C.E.; Spiegel, S. Ceramide kinase regulates growth and survival of A549 human lung adenocarcinoma cells (2007), FEBS Lett., 581, 735-740.
[Lamour 2007] Lamour, N.F.; Stahelin, R.V.; Wijesinghe, D.S.; Maceyka, M.; Wang, E.; Allegood, J.C.; Merrill, A.H.; Cho, W.; Chalfant, C.E. Ceramide kinase uses ceramide provided by ceramide transport protein: localization to organelles of eicosanoid synthesis (2007), J. Lipid Res., 48, 1293-1304.
[Don 2008] Don, A.S.; Rosen, H. A fluorescent plate reader assay for ceramide kinase (2008), Anal. Biochem., 375, 265-271.
[Mitsutake 2007] Mitsutake, S.; Yokose, U.; Kato, M.; Matsuoka, I.; Yoo, J.M.; Kim, T.J.; Yoo, H.S.; Fujimoto, K.; Ando, Y.; Sugiura, M.; Kohama, T.; Igarashi, Y. The generation and behavioral analysis of ceramide kinase-null mice, indicating a function in cerebellar Purkinje cells (2007), Biochem. Biophys. Res. Commun., 363, 519-524.
[Van Overloop 2007b] Van Overloop, H.; Van Veldhoven, P.P. Ceramide-dependent release of ceramide kinase from cultured cells (2007), Biochem. Biophys. Res. Commun., 364, 169-174.
[Lidome 2008] Lidome, E.; Graf, C.; Jaritz, M.; Schanzer, A.; Rovina, P.; Nikolay, R.; Bornancin, F. A conserved cysteine motif essential for ceramide kinase function (2008), Biochimie, 90, 1560-1565.
[Kumada 2007] Kumada, H.; Mitsutake, S.; Inagaki, Y.; Mitsunaga, S.; Tsuchikawa, H.; Katsumura, S.; Igarashi, Y. Kinetics of the ceramide kinase inhibitor K1, a suppressor of mast-cell activation (2007), Biosci. Biotechnol. Biochem., 71, 2581-2584.
[Lamour 2008] Lamour, N.F.; Chalfant, C.E. Ceramide kinase and the ceramide-1-phosphate/cPLA2alpha interaction as a therapeutic target (2008), Curr. Drug Targets, 9, 674-682.
[Saxena 2008] Saxena, S.; Banerjee, M.; Shirumalla, R.K.; Ray, A. Ceramide kinase: a potential anti-inflammatory target? (2008), Curr. Opin. Investig. Drugs, 9, 455-462.
[Tsuji 2008] Tsuji, K.; Mitsutake, S.; Yokose, U.; Sugiura, M.; Kohama, T.; Igarashi, Y. Role of ceramide kinase in peroxisome proliferator-activated receptor beta-induced cell survival of mouse keratinocytes (2008), FEBS J., 275, 3815-3826.
[Date 2007] Date, T.; Mitsutake, S.; Igarashi, Y. Ceramide kinase expression is altered during macrophage-like cell differentiation of the leukemia cell line HL-60 (2007), In Vitro Cell. Dev. Biol. Anim., 43, 321-323.
[Boath 2008] Boath, A.; Graf, C.; Lidome, E.; Ullrich, T.; Nussbaumer, P.; Bornancin, F. Regulation and traffic of ceramide 1-phosphate produced by ceramide kinase: comparative analysis to glucosylceramide and sphingomyelin (2008), J. Biol. Chem., 283, 8517-8526.
[Graf 2008b] Graf, C.; Zemann, B.; Rovina, P.; Urtz, N.; Schanzer, A.; Reuschel, R.; Mechtcheriakova, D.; Mueller, M.; Fischer, E.; Reichel, C.; Huber, S.; Dawson, J.; Meingassner, J.G.; Billich, A.; Niwa, S.; Badegruber, R.; Van Veldhoven, P.P.; Kinzel, B.; Baumruker, T.; Bornancin, F. Neutropenia with impaired immune response to Streptococcus pneumoniae in ceramide kinase-deficient mice (2008), J. Immunol., 180, 3457-3466.
[Hinkovska-Galcheva 2008] Hinkovska-Galcheva, V.; Clark, A.; VanWay, S.; Huang, J.B.; Hiraoka, M.; Abe, A.; Borofsky, M.; Kunkel, R.G.; Shanley, T.; Shayman, J.A.; Lanni, F.; Petty, H.R.; Boxer, L.A. Ceramide kinase promotes Ca2+ signaling near IgG-opsonized targets and enhances phagolysosomal fusion in COS-1 cells (2008), J. Lipid Res., 49, 531-542.
[Wijesinghe 2007] Wijesinghe, D.S.; Lamour, N.F.; Gomez-Munoz, A.; Chalfant, C.E. Ceramide kinase and ceramide-1-phosphate (2007), Methods Enzymol., 434, 265-292.
[Graf 2008c] Graf, C.; Klumpp, M.; Habig, M.; Rovina, P.; Billich, A.; Baumruker, T.; Oberhauser, B.; Bornancin, F. Targeting ceramide metabolism with a potent and specific ceramide kinase inhibitor (2008), Mol. Pharmacol., 74, 925-932.
[Rovina 2009] Rovina, P.; Schanzer, A.; Graf, C.; Mechtcheriakova, D.; Jaritz, M.; Bornancin, F. Subcellular localization of ceramide kinase and ceramide kinase-like protein requires interplay of their Pleckstrin Homology domain-containing N-terminal regions together with C-terminal domains (2009), Biochim. Biophys. Acta, 1791, 1023-1030.
[Shimizu 2009] Shimizu, M.; Tada, E.; Makiyama, T.; Yasufuku, K.; Moriyama, Y.; Fujino, H.; Nakamura, H.; Murayama, T. Effects of ceramide, ceramidase inhibition and expression of ceramide kinase on cytosolic phospholipase A2alpha; additional role of ceramide-1-phosphate in phosphorylation and Ca2+ signaling (2009), Cell. Signal., 21, 440-447.
[Ruckhaeberle 2009] Ruckhaeberle, E.; Karn, T.; Rody, A.; Hanker, L.; Gaetje, R.; Metzler, D.; Holtrich, U.; Kaufmann, M. Gene expression of ceramide kinase, galactosyl ceramide synthase and ganglioside GD3 synthase is associated with prognosis in breast cancer (2009), J. Cancer Res. Clin. Oncol., 135, 1005-1013.
[Murakami 2010] Murakami, M.; Ito, H.; Hagiwara, K.; Yoshida, K.; Sobue, S.; Ichihara, M.; Takagi, A.; Kojima, T.; Tanaka, K.; Tamiya-Koizumi, K.; Kyogashima, M.; Suzuki, M.; Banno, Y.; Nozawa, Y.; Murate, T. ATRA inhibits ceramide kinase transcription in a human neuroblastoma cell line, SH-SY5Y cells: The role of COUP-TFI (2010), J. Neurochem., 112, 511-520.
[Chen 2010] Chen, W.Q.; Graf, C.; Zimmel, D.; Rovina, P.; Krapfenbauer, K.; Jaritz, M.; Parker, P.J.; Lubec, G.; Bornancin, F. Ceramide kinase profiling by mass spectrometry reveals a conserved phosphorylation pattern downstream of the catalytic site (2010), J. Proteome Res., 9, 420-429.
[Niwa 2009] Niwa, S.; Graf, C.; Bornancin, F. Ceramide kinase deficiency impairs microendothelial cell angiogenesis in vitro (2009), Microvasc. Res., 77, 389-393.
[Dasgupta 2009] Dasgupta, U.; Bamba, T.; Chiantia, S.; Karim, P.; Tayoun, A.N.; Yonamine, I.; Rawat, S.S.; Rao, R.P.; Nagashima, K.; Fukusaki, E.; Puri, V.; Dolph, P.J.; Schwille, P.; Acharya, J.K.; Acharya, U. Ceramide kinase regulates phospholipase C and phosphatidylinositol 4, 5, bisphosphate in phototransduction (2009), Proc. Natl. Acad. Sci. USA, 106, 20063-20068.
[Bini 2012] Bini, F.; Frati, A.; Garcia-Gil, M.; Battistini, C.; Granado, M.; Martinesi, M.; Mainardi, M.; Vannini, E.; Luzzati, F.; Caleo, M.; Peretto, P.; Gomez-Munoz, A.; Meacci, E. New signalling pathway involved in the anti-proliferative action of vitamin D3 and its analogues in human neuroblastoma cells. A role for ceramide kinase (2012), Neuropharmacology, 63, 524-537.
[Payne 2014] Payne, A.W.; Pant, D.K.; Pan, T.C.; Chodosh, L.A. Ceramide kinase promotes tumor cell survival and mammary tumor recurrence (2014), Cancer Res., 74, 6352-6363.
[Pastukhov 2014] Pastukhov, O.; Schwalm, S.; Roemer, I.; Zangemeister-Wittke, U.; Pfeilschifter, J.; Huwiler, A. Ceramide kinase contributes to proliferation but not to prostaglandin E2 formation in renal mesangial cells and fibroblasts (2014), Cell. Physiol. Biochem., 34, 119-133.
[Mietla 2013] Mietla, J.A.; Wijesinghe, D.S.; Hoeferlin, L.A.; Shultz, M.D.; Natarajan, R.; Fowler, A.A.; Chalfant, C.E. Characterization of eicosanoid synthesis in a genetic ablation model of ceramide kinase (2013), J. Lipid Res., 54, 1834-1847.
[Wijesinghe 2014] Wijesinghe, D.S.; Brentnall, M.; Mietla, J.A.; Hoeferlin, L.A.; Diegelmann, R.F.; Boise, L.H.; Chalfant, C.E. Ceramide kinase is required for a normal eicosanoid response and the subsequent orderly migration of fibroblasts (2014), J. Lipid Res., 55, 1298-1309.
[Simanshu 2013] Simanshu, D.K.; Kamlekar, R.K.; Wijesinghe, D.S.; Zou, X.; Zhai, X.; Mishra, S.K.; Molotkovsky, J.G.; Malinina, L.; Hinchcliffe, E.H.; Chalfant, C.E.; Brown, R.E.; Patel, D.J. Non-vesicular trafficking by a ceramide-1-phosphate transfer protein regulates eicosanoids (2013), Nature, 500, 463-467.
[Yu 2019] Yu, J.; Kim, H.M.; Kim, K.P.; Son, Y.; Kim, M.S.; Park, K.S. Ceramide kinase regulates the migration of bone marrow-derived mesenchymal stem cells (2019), Biochem. Biophys. Res. Commun., 508, 361-367 .
[Hori 2020] Hori, M.; Gokita, M.; Yasue, M.; Honda, T.; Kohama, T.; Mashimo, M.; Nakamura, H.; Murayama, T. Down-regulation of ceramide kinase via proteasome and lysosome pathways in PC12 cells by serum withdrawal its protection by nerve growth factor and role in exocytosis (2020), Biochim. Biophys. Acta, 1867, 118714 .
[Won 2018] Won, J.H.; Kim, S.K.; Shin, I.C.; Ha, H.C.; Jang, J.M.; Back, M.J.; Kim, D.K. Dopamine transporter trafficking is regulated by neutral sphingomyelinase 2/ceramide kinase (2018), Cell. Signal., 44, 171-187 .
[Kukreti 2020] Kukreti, H.; Amuthavalli, K. MicroRNA-34a causes ceramide accumulation and effects insulin signaling pathway by targeting ceramide kinase (CERK) in aging skeletal muscle (2020), J. Cell. Biochem., 121, 3070-3089 .
[Newcomb 2018] Newcomb, B.; Rhein, C.; Mileva, I.; Ahmad, R.; Clarke, C.J.; Snider, J.; Obeid, L.M.; Hannun, Y.A. Identification of an acid sphingomyelinase ceramide kinase pathway in the regulation of the chemokine CCL5 (2018), J. Lipid Res., 59, 1219-1229 .
[Yang 2019] Yang, Y.B.; Yin, J.; Huang, L.Q.; Li, J.; Chen, D.K.; Yao, N. Salt enhances disease resistance and suppresses cell death in ceramide kinase mutants (2019), Plant Physiol., 181, 319-331 .